VI-14 flavonoid
Homo sapiens, Comparative Toxicogenomics Database, MeSH C573672

VI-14 flavonoid results in decreased activity of protein:
- FOS, JUN, RELA (PMID 22538171)

VI-14 flavonoid results in decreased expression of mRNA:
- MMP2, MMP9 (PMID 22538171)

VI-14 flavonoid results in increased expression of protein:
- TIMP1, TIMP2 (PMID 22538171)

Interactions in context:
- VI-14 flavonoid results in decreased phosphorylation of and results in decreased activity of MAPK1 protein (PMID 22538171)
- VI-14 flavonoid results in decreased phosphorylation of and results in decreased activity of MAPK3 protein (PMID 22538171)
- VI-14 flavonoid results in decreased phosphorylation of and results in decreased activity of MAPK8 protein (PMID 22538171)
- VI-14 flavonoid results in decreased phosphorylation of and results in decreased activity of MAPK9 protein (PMID 22538171)
- VI-14 flavonoid results in decreased expression of and results in decreased activity of MMP2 protein (PMID 22538171)
- VI-14 flavonoid results in decreased expression of and results in decreased activity of MMP9 protein (PMID 22538171)
